MNXR168721: reaction in the MetaNetX namespace

Reaction: CTP + H(+) + 1,2-di-(9Z,12Z-octadecadienoyl)-sn-glycero-3-phosphate = diphosphate + 1,2-di-(9Z,12Z-octadecadienoyl)-sn-glycero-3-cytidine-5'-diphosphate
Mass and charge balanced.
Compounds:
- CTP (MNXM1103718; chebi:37563), C9H12N3O14P3, charge -4, SMILES NC1=NC(=O)N([C@@H]2O[C@H](COP(=O)([O-])OP(=O)([O-])OP(=O)([O-])[O-])[C@@H](O)[C@H]2O)C=C1
- H(+) (MNXM1; mnx:PROTON), H, charge 1, SMILES [H+]
- 1,2-di-(9Z,12Z-octadecadienoyl)-sn-glycero-3-phosphate (MNXM731732; chebi:77128), C39H67O8P, charge -2, SMILES CCCCC/C=C\C/C=C\CCCCCCCC(=O)OC[C@H](COP(=O)([O-])[O-])OC(=O)CCCCCCC/C=C\C/C=C\CCCCC
- diphosphate (MNXM11; chebi:33019), HO7P2, charge -3, SMILES [H]OP(=O)([O-])OP(=O)([O-])[O-]
- 1,2-di-(9Z,12Z-octadecadienoyl)-sn-glycero-3-cytidine-5'-diphosphate (MNXM146740; chebi:85355), C48H79N3O15P2, charge -2, SMILES CCCCC/C=C\C/C=C\CCCCCCCC(=O)OC[C@H](COP(=O)([O-])OP(=O)([O-])OC[C@H]1O[C@@H](N2C=CC(N)=NC2=O)[C@H](O)[C@@H]1O)OC(=O)CCCCCCC/C=C\C/C=C\CCCCC

The same reaction in each source database:
- Rhea 45672: 1,2-di-(9Z,12Z-octadecadienoyl)-sn-glycero-3-phosphate + CTP + H(+) = 1,2-di-(9Z,12Z-octadecadienoyl)-sn-glycero-3-cytidine-5'-diphosphate + diphosphate
